Organism: Staphylococcus aureus (strain JH1)

Member: D-alanine--D-alanyl carrier protein ligase, gene dltA (SaurJH1_0951), UniProt A6U039, EC 6.2.1.54
  holo-[D-alanyl-carrier protein] + D-alanine + ATP = D-alanyl-[D-alanyl-carrier protein] + AMP + diphosphate [RHEA:55132]
  Location: Cytoplasm
  Evidence for the pathway: by sequence model
Member: D-alanyl carrier protein, gene dltC (SaurJH1_0953), UniProt A6U041
  Location: Cytoplasm
  Function: Carrier protein involved in the D-alanylation of lipoteichoic acid (LTA). The loading of thioester-linked D-alanine onto DltC is catalyzed by D-alanine--D-alanyl carrier protein ligase DltA. The DltC-carried D-alanyl group is further transferred to cell membrane phosphatidylglycerol (PG) by forming an ester bond, probably catalyzed by DltD. D-alanylation of LTA plays an important role in modulating the properties of the cell wall in Gram-positive bacteria, influencing the net charge of the cell wall.
  Evidence for the pathway: by sequence model

Pathway: lipoteichoic acid biosynthesis (cell wall biogenesis) in Staphylococcus aureus (strain JH1).
